Organism: Bacillus subtilis 168
Source: SubtiWiki

Genes in order:
1. catD (BSU_08230): unknown
2. catE (BSU_08240): catechol 2,3-dioxygenase

Repressed by: catR, fur, yodB
Sigma factor: sigA

Operon: catD to catE operon
